Candidate Homo sapiens genes, from OCR of the figure and alias matching: SOCS2, SLC7A11, GPX4

Caption: (A) Radiosensitization mechanisms for the BiNP-mediated scavenging of tumor-intrinsic GSH for driving post-radiotherapy tumor cell apoptosis. Reproduced with permission from Ref 121. Copyright © 2021 American Chemical Society. (B) Molecular pathway of SOCS2-dependent radiosensitization activity. The RT-induced surge of SOCS2 markedly inhibits SLC7A11 to promote ferroptosis of HCC cells after RT. (C) Correlation between the SOCS2 expression status and the survival of HCC patients according to TCGA and GEPIA databases, showing the potential role of SOCS2 for HCC radiosensitization. Reproduced with permission from Ref 123. Copyright © The authors
Paper: Synthetic reprogramming of tumor cell fate for modulating radiotherapy-induced dynamic responses: perspectives on radiosensitizing and immunoregulatory effects. Wei Zhou, et al. Theranostics. 2025;15(18). PMC12486273, F2
Pathway figure: Radiosensitization mechanisms for the BiNP-mediated scavenging of tumor-intrinsic GSH for driving post-radiotherapy tumor cell apoptosis
